# tRNA (cytosine34-C5)-methyltransferase
KEGG ortholog K15335
Symbol: NSUN2, TRM4
EC: 2.1.1.203

Diseases:
- Autosomal recessive intellectual developmental disorder (H00768)

Functional classification:
- KEGG Orthology (KO) > Brite Hierarchies > Protein families: genetic information processing > Transfer RNA biogenesis
- Enzymes > 2. Transferases > 2.1  Transferring one-carbon groups > 2.1.1  Methyltransferases > 2.1.1.203  tRNA (cytosine34-C5)-methyltransferase
- Transfer RNA biogenesis > Eukaryotic type > tRNA modification factors > Methyltransferases

Genes in model organisms:
- Homo sapiens (human): NSUN2
- Mus musculus (house mouse): Nsun2
- Drosophila melanogaster (fruit fly): Nsun2
- Caenorhabditis elegans (nematode): nsun-2
- Rattus norvegicus (rat): Nsun2
- Danio rerio (zebrafish): nsun2

Cross-references:
- GO: 0016428

References:
- Brzezicha B et al. Identification of human tRNA:m5C methyltransferase catalysing intron-dependent m5C formation in the first position of the anticodon of the pre-tRNA Leu (CAA). Nucleic Acids Res 34:6034-43 (2006) doi:10.1093/nar/gkl765
